Regulon: PhnF regulon
Organism: Mycobacterium sp. JLS
Source: RegPrecise 3
Regulator type: Transcription factor
Size: 8 genes in 3 operons
Method: comparative genomics reconstruction; positions are relative to the first gene's start codon
Biological process: Phosphonate utilization; 2-aminoethylphosphonate utilization
Regulator family: GntR/Others
Regulator locus tag: Mjls_1316
Regulog: PhnF - Mycobacteriaceae

Regulated operons:
- COG4341-phnF. Site: ATTGGTATAGACCAAT at -34 (score 6.4). Genes: COG4341 (Mjls_1317): HD phosphohydrolase-like protein; phnF (Mjls_1316): Transcriptional regulator for phosphonate utilization, GntR family.
- phnX-phnD-phnC-phnE-COG1063. Sites: ATTGGTATAGACCAGT at -90 (score 6); ATTGGCCCAGACCACA at -32 (score 4.3). Genes: phnX (Mjls_1319): Phosphonoacetaldehyde hydrolase (EC 3.11.1.1); phnD (Mjls_1320): Phosphonate ABC transporter phosphate-binding periplasmic component (TC 3.A.1.9.1); phnC (Mjls_1321): Phosphonate ABC transporter ATP-binding protein; phnE (Mjls_1322): Phosphonate ABC transporter permease protein phnE (TC 3.A.1.9.1); COG1063 (Mjls_1323): Phosphonate catabolism associated alcohol dehydrogenase.
- COG0665. Site: ATTGGTCTATACCAAT at -89 (score 6.4). Genes: COG0665 (Mjls_1318): Putative FAD dependent oxidoreductase.
